Caption: Damaged or slow-growing disks signal to the other tissues to reduce their growth and prolong development. Damaged or slow-growing disks signal their status within the tissue by upregulating stress signaling via the JNK pathway and the apoptotic machinery protein p53. They signal their slow growth to the rest of the body, at least in part, through retinoid signaling and potentially through Neural Lazarillo (NLaz). This reduces ecdysone synthesis by the prothoracic gland (top tissue in box), reduces growth of another normally growing disks (leg disk in middle), and reduces PTTH (PTTH cells in yellow) and may reduce the production of insulin like peptides (dILP) from the insulin producing cells (in red) in the brain (bottom tissue). In this manner, growth-perturbed disks delay development although the larvae eventually metamorphose to produce normally sized adults.
Paper: Integrating Body and Organ Size in Drosophila: Recent Advances and Outstanding Problems. Christen Kerry Mirth, et al. Front Endocrinol (Lausanne). 2012;3:49. PMC3356080, F6
Pathway figure: Damaged or slow-growing disks signal to the other tissues to reduce their growth and prolong development
